tris(2-ethylhexyl)phosphate
Rattus norvegicus, Comparative Toxicogenomics Database, MeSH C049232

Effects on cell and tissue processes:
- [tris(2-ethylhexyl)phosphate affects creatinine metabolic process] which affects the abundance of Creatinine, in Serum (PMID 31884710)
- [tris(2-ethylhexyl)phosphate results in decreased luteinizing hormone secretion] which results in decreased secretion of LHB protein, in Serum (PMID 31884710)
- [tris(2-ethylhexyl)phosphate affects phosphorus metabolic process] which affects the abundance of Phosphorus, in Serum (PMID 31884710)
- [tris(2-ethylhexyl)phosphate results in decreased prolactin secretion] which results in decreased secretion of PRL protein, in Serum (PMID 31884710)
- [tris(2-ethylhexyl)phosphate affects triglyceride metabolic process] which affects the abundance of Triglycerides, in Serum (PMID 31884710)
- tris(2-ethylhexyl)phosphate affects xenobiotic metabolic process, in Liver (PMID 31884710)
